hypothetical protein (PA5081)

Organism: Pseudomonas aeruginosa PAO1
Location: Cytoplasmic
Specific function: hydrolase activity

Gene Ontology
Function: hydrolase activity